EC 2.4.1.174: glucuronylgalactosylproteoglycan 4-beta-N-acetylgalactosaminyltransferase (BRENDA) (part 1 of 2)
Reaction: UDP-N-acetyl-alpha-D-galactosamine + [protein]-3-O-(beta-D-GlcA-(1->3)-beta-D-Gal-(1->3)-beta-D-Gal-(1->4)-beta-D-Xyl)-L-serine = UDP + [protein]-3-O-(beta-D-GalNAc-(1->4)-beta-D-GlcA-(1->3)-beta-D-Gal-(1->3)-beta-D-Gal-(1->4)-beta-D-Xyl)-L-serine
Class: Transferases > Glycosyltransferases > Hexosyltransferases
Synonyms: acetylgalactosaminyltransferase, uridine diphosphoacetylgalactosamine-chondroitin, I, ChGn-1, ChGn-2, chondroitin beta1,4-N-acetylgalactosaminyltransferase-1, chondroitin galactosaminyltransferase, chondroitin N-acetylgalactosaminyltransferase-1, chondroitin N-acetylgalactosaminyltransferase-2, chondroitin sulfate beta-1,4-N-acetylgalactosaminyltransferase-1 ChGn-1, chondroitin sulfate N-acetylgalactosaminyltransferase 1, chondroitin sulfate N-acetylgalactosaminyltransferase-1, chondroitin sulfate N-acetylgalactosaminyltransferase-2, chondroitin sulfate synthase 1, chondroitin sulfate synthase-1, chondroitin sulphate N-acetylgalactosaminyl-transferase-1, chondroitin sulphate N-acetylgalactosaminyltransferase 1, CHSY1, CS N-acetylgalactosaminyltransferase 1, CS N-acetylgalactosaminyltransferase-1, CSGalNAcT-1, CSGalNAcT1, CSGALNACT2, CSS1, GalNAcT-I, GalNAcT-II, glucuronylgalactosylproteoglycan beta-1,4-N-acetylgalactosaminyltransferase, More, N-acetylgalactosamineT-II, N-acetylgalactosaminyltransferase I, uridine diphosphoacetylgalactosamine-chondroitin acetylgalactosaminyltransferase I
KEGG pathways: Glycosaminoglycan biosynthesis - chondroitin sulfate / dermatan sulfate
MetaCyc pathways: chondroitin biosynthesis
BRENDA pathways: sulfated glycosaminoglycan metabolism

Rohrmann, K.; Niemann, R.; Buddecke, E. Two N-acetylgalactosaminyltransferases are involved in the biosynthesis of chondroitin sulfate (1985), Eur. J. Biochem., 148, 463-469.
Organisms: Bos taurus
Protein: calf
Natural substrates and products: UDP-N-acetyl-D-galactosamine + glucuronylgalactosyl glycosides -> UDP + N-acetyl-D-galactosaminylglucuronylgalactosyl glycosides (involved in chondroitin sulfate biosynthesis: transfer of the first N-acetylgalactosamine residue); UDP-N-acetyl-D-galactosamine + glucuronylgalactosyl glycosides -> UDP + N-acetyl-D-galactosaminylglucuronylgalactosyl glycosides (involved in the biosynthesis of chodroitin sulfate. Key enzyme activity for the initiation of chondroitin and dermatan sulfates, transferring GalNAc to the GlcA-Gal-Gal-Xyl-Ser core.)
Substrates and products: UDP-N-acetyl-D-galactosamine + beta-D-glucuronyl-1,3-beta-D-galactose -> UDP + N-acetyl-D-galactosamine-1,4-beta-D-glucuronyl-1,3-beta-D-galactose (minimum requirement for acceptor structure); UDP-N-acetyl-D-galactosamine + beta-D-glucuronyl-1,3-beta-D-galactosyl-1,3-beta-D-galactose -> UDP + N-acetyl-D-galactosaminyl-1,4-beta-D-glucuronyl-1,3-beta-D-galactosyl-1,3-beta-D-galactose (best substrate); UDP-N-acetyl-D-galactosamine + beta-D-glucuronyl-1,3-beta-D-galactosyl-1,4-beta-D-glucose -> UDP + N-acetyl-D-galactosamine-1,4-beta-D-glucuronyl-1,3-beta-D-galactosyl-1,4-beta-D-glucose; UDP-N-acetyl-D-galactosamine + glucuronylgalactosyl glycosides -> UDP + N-acetyl-D-galactosaminyl-1,4-beta-D-glucuronylgalactosyl glycosides (acceptors are tri- or disaccharides with terminal glucuronyl residue and a galactosyl residue in penultimate position, transfers acetylgalactosamine in beta-linkage, no substrates are glucuronic acid or disaccharides with terminal galactosyl residues)
Metals and ions: Mn2+ (requirement)
Specific activity: 13.1 cpm/min/mg protein
Localisation: microsome
Source tissue: aorta thoracica
pH optimum: 6.4
Temperature optimum: 30 °C (assay at)
Thermal stability: 50 °C (1 h, 10% loss of activity)
Purification: partially solubilized with a buffer containing 2% Triton X-100, 20% glycerol and phospholipase A2

Gotoh, M.; Sato, T.; Akashima, T.; Iwasaki, H.; Kameyama, A.; Mochizuki, H.; Yada, T.; Inaba, N.; Zhang, Y.; Kikuchi, N.; Kwon, Y.D.; Togayachi, A.; Kudo, T.; Nishihara, S.; Watanabe, H.; Kimata, K.; Narimatsu, H. Enzymatic synthesis of chondroitin with a novel chondroitin sulfate N-acetylgalactosaminyltransferase that transfers N-acetylgalactosamine to glucuronic acid in initiation and elongation of chondroitin sulfate synthesis (2002), J. Biol. Chem., 277, 38189-38196.
Organisms: Homo sapiens
Protein: CSGALNACT1 (Q8TDX6) (chondroitin sulfate N-acetylgalactosaminyltransferase)
Natural substrates and products: UDP-N-acetyl-D-galactosamine + glucuronylgalactosyl glycosides -> UDP + N-acetyl-D-galactosaminylglucuronylgalactosyl glycosides (involved in chondroitin initiation and elongation); UDP-N-acetyl-D-galactosamine + glucuronylgalactosyl glycosides -> UDP + N-acetyl-D-galactosaminylglucuronylgalactosyl glycosides (involved in the biosynthesis of chodroitin sulfate. Key enzyme activity for the initiation of chondroitin and dermatan sulfates, transferring GalNAc to the GlcA-Gal-Gal-Xyl-Ser core.)
Substrates and products: UDP-N-acetyl-D-galactosamine + beta-D-glucuronyl-1,3-beta-D-galactosyl-1,3-beta-D-galactosyl-beta-D-xylose-O-methoxyphenyl -> UDP + N-acetyl-D-galactosamine-1,4-beta-D-glucuronyl-1,3-beta-D-galactosyl-1,3-beta-D-galactosyl-beta-D-xylose-O-methoxyphenyl (i.e. linkage tetrasaccharide, synthetic substrate); UDP-N-acetyl-D-galactosamine + beta-D-glucuronyl-1,3-beta-D-galactosyl-1,3-beta-D-galactosyl-beta-D-xylose-O-methoxyphenyl -> UDP + N-acetyl-D-galactosamine-1,4-beta-D-glucuronyl-1,3-beta-D-galactosyl-1,3-beta-D-galactosyl-beta-D-xylose-O-methoxyphenyl (best acceptor substrate together with chondroitin polysaccharide); UDP-N-acetyl-D-galactosamine + beta-D-glucuronyl-1,3-beta-D-galactosyl-1,3-beta-D-galactosyl-beta-D-xylose-O-methoxyphenyl -> UDP + N-acetyl-D-galactosamine-1,4-beta-D-glucuronyl-1,3-beta-D-galactosyl-1,3-beta-D-galactosyl-beta-D-xylose-O-methoxyphenyl (transfers GalNAc to GlcA at the non-reducing terminus of the linkage tetrasacharide); UDP-N-acetyl-D-galactosamine + glucuronylgalactosyl glycosides -> UDP + N-acetyl-D-galactosaminyl-1,4-beta-D-glucuronylgalactosyl glycosides
Source tissue: adrenal gland (low content); bone marrow; brain; cerebral cortex; colon (low content); G-361 cell (melanoma cell line); kidney (very low content); leukocyte (low content); liver (very low content); lung (low content); ovary; pancreas; placenta (very high content); small intestine (high content); spleen; SW-1736 cell (thyroid cancer cell line); testis (low content); thymus (low content); thyroid gland (very high content); U266 cell (myeloma cell line); uterus
pH optimum: 6.5 (assay at)
Temperature optimum: 37 °C (assay at)
Cloning: DNA sequence determination and analysis, expression of a truncated form, consisting of the putative catalytic domain, in Spodoptera frugiperda Sf21 insect cells as a soluble FLAG-tagged protein
Names used: the enzyme has also N-acetylgalactosaminyltransferase II activity, EC 2.4.1.175, substrates chondroitin oligo- and polysaccharides

Uyama, T.; Kitagawa, H.; Tamura, J.I.; Sugahara, K. Molecular cloning and expression of human chondroitin N-acetylgalactosaminyltransferase. The key enzyme for chain initiation and elongation of chondroitin/dermatan sulfate on the protein linkage region tetrasaccharide shared by heparin/heparan sulfate (2002), J. Biol. Chem., 277, 8841-8846.
Organisms: Homo sapiens
Protein: CSGALNACT1 (Q8TDX6)
Substrates and products: UDP-N-acetyl-D-galactosamine + beta-D-glucuronyl-1,3-beta-D-galactosyl-1-O-C2H4-NH-benzyloxycarbonyl -> UDP + N-acetyl-D-galactosamine-1,4-beta-D-glucuronyl-1,3-beta-D-galactosyl-1-O-C2H4-NH-benzyloxycarbonyl; UDP-N-acetyl-D-galactosamine + glucuronylgalactosyl glycosides -> UDP + N-acetyl-D-galactosaminyl-1,4-beta-D-glucuronylgalactosyl glycosides
Metals and ions: Mn2+
Localisation: membrane (type II membrane protein topology)
Source tissue: bone marrow; brain; colon (low content); heart; kidney; leukocyte (peripheral blood); liver; lung; peripheral blood; placenta (very high content); skeletal muscle; small intestine; spleen; thymus (low content); thyroid gland (high content)
Post-translational modification: glycoprotein (2 potential N-glycosylation sites, either one or both of which are used in COS-1 cells during expression of the recombinant fusion protein)
Subunits: x * 95000, recombinant enzyme, SDS-PAGE
Molecular weight: 95000 Da (x * 95000, recombinant enzyme, SDS-PAGE)
pH optimum: 6.5 (assay at)
Cloning: DNA sequence determination, genomic organization and chromosome localization, functional expression as soluble protein fused to protein A IgG-binding domain in COS-1 cells, secretion into the medium
Names used: chondroitin galactosaminyltransferase; the enzyme has also N-acetylgalactosaminyltransferase II activity, EC 2.4.1.175, substrates chondroitin oligo- and polysaccharides

Uyama, T.; Kitagawa, H.; Tanaka, J.; Tamura, J.i.; Ogawa, T.; Sugahara, K. Molecular cloning and expression of a second chondroitin N-acetylgalactosaminyltransferase involved in the initiation and elongation of chondroitin/dermatan sulfate (2003), J. Biol. Chem., 278, 3072-3078.
Organisms: Homo sapiens
Protein: CSGALNACT2 (Q8N6G5), CSGALNACT1 (Q8TDX6)
Substrates and products: UDP-N-acetyl-D-galactosamine + beta-D-glucuronyl-1,3-beta-D-galactosyl-1,3-beta-D-galactosyl-1,4-beta-D-xylosyl-1-O-(Gly)Ser-(Gly-Glu) -> UDP + N-acetyl-D-galactosamine-1,4-beta-D-glucuronyl-1,3-beta-D-galactosyl-1,3-beta-D-galactosyl-1,4-beta-D-xylosyl-1-O-(Gly)Ser-(Gly-Glu); UDP-N-acetyl-D-galactosamine + beta-D-glucuronyl-1,3-beta-D-galactosyl-1,3-beta-D-galactosyl-1,4-beta-D-xylosyl-1-O-Ser -> UDP + N-acetyl-D-galactosamine-1,4-beta-D-glucuronyl-1,3-beta-D-galactosyl-1,3-beta-D-galactosyl-1,4-beta-D-xylosyl-1-O-Ser; UDP-N-acetyl-D-galactosamine + beta-D-glucuronyl-1,3-beta-D-galactosyl-1,3-beta-D-galactosyl-1,4-beta-D-xylosyl-1-O-Ser-peptide -> UDP + N-acetyl-D-galactosamine-1,4-beta-D-glucuronyl-1,3-beta-D-galactosyl-1,3-beta-D-galactosyl-1,4-beta-D-xylosyl-1-O-Ser-peptide; UDP-N-acetyl-D-galactosamine + beta-D-glucuronyl-1,3-beta-D-galactosyl-1-O-C2H4-NH-benzyloxycarbonyl -> UDP + N-acetyl-D-galactosamine-1,4-beta-D-glucuronyl-1,3-beta-D-galactosyl-1-O-C2H4-NH-benzyloxycarbonyl; UDP-N-acetyl-D-galactosamine + glucuronylgalactosyl glycosides -> UDP + N-acetyl-D-galactosaminyl-1,4-beta-D-glucuronylgalactosyl glycosides
Metals and ions: Mn2+
Localisation: membrane (type II membrane protein topology)
Source tissue: leukocyte (peripheral blood); lung; peripheral blood; skeletal muscle
Post-translational modification: glycoprotein (2 potential N-glycosylation sites, either one or both of which are used in COS-1 cells during expression of the recombinant fusion protein)
Subunits: x * 95000, recombinant enzyme, SDS-PAGE
Molecular weight: 95000 Da (x * 95000, recombinant enzyme, SDS-PAGE)
Temperature optimum: 37 °C (assay at)
Cloning: DNA sequence determination, genomic organization and chromosome localization, functional expression as soluble protein fused to protein A IgG-binding domain in COS-1 cells, secretion into the medium
Names used: chondroitin galactosaminyltransferase; the enzyme has also N-acetylgalactosaminyltransferase II activity, EC 2.4.1.175, substrates sulfated and unsulfated chondroitin oligo- and polysaccharides

Sakai, K.; Kimata, K.; Sato, T.; Gotoh, M.; Narimatsu, H.; Shinomiya, K.; Watanabe, H. Chondroitin sulfate N-acetylgalactosaminyltransferase-1 plays a critical role in chondroitin sulfate synthesis in cartilage (2007), J. Biol. Chem., 282, 4152-4161.
Organisms: Homo sapiens, Mus musculus
Protein: transfected cells are injected into the cuadal intervertebral discs of 4-month old ICR mice, analyses at day seven after the injection show, that in vivo gene delivery of chondroitin sulfate N-acetylgalactosaminyltransferase-1 increases chondroitin sulfate biosynthesis in cartilage. [Homo sapiens]
Reaction and mechanism: UDP-N-acetyl-alpha-D-galactosamine + [protein]-3-O-(beta-D-GlcA-(1->3)-beta-D-Gal-(1->3)-beta-D-Gal-(1->4)-beta-D-Xyl)-L-serine = UDP + [protein]-3-O-(beta-D-GalNAc-(1->4)-beta-D-GlcA-(1->3)-beta-D-Gal-(1->3)-beta-D-Gal-(1->4)-beta-D-Xyl)-L-serine (the enzyme mainly regulates CS synthesis in cartilage) [Mus musculus]
Source tissue: bone [Homo sapiens]; the enzyme is expressed (at very high levels) in the prehypertrophic zone of the growth plate at E16.5, colocalized with aggrecan core protein. In ATDC5 cells the expression of CSGlcAT and CSGalNAcT-1 correlate well with that of aggrecan core protein. Real time RT-PCR show a high level of chondroitin sulfate N-acetylgalactosaminyltransferase-1 expression in cartilage at E18.5. [Mus musculus]
Variants: in cmd mice (known as natural aggrecan-null mice) the heterozygote and homozygote cartilage exhibit about 50% and about 9% aggrecan gene transcription respectively. In the cmd heterozygote cartilage, chondroitin sulfate N-acetylgalactosaminyltransferase-1 expression is dimnished to about 30% that of the wild type. In the cmd homozygote cartilage, chondroitin sulfate N-acetylgalactosaminyltransferase-1 expression furhter decreases to a low level. [Mus musculus]
Cloning: LTC cells from rat chondrosarcoma are transfected with chondroitin sulfate N-acetylgalactosaminyltransferase-1 expression plasmid (about 80fold increase of chondroitin sulfate N-acetylgalactosaminyltransferase-1 RNA), metabolic albeling with [35S]sulfate show up to a 2.2fold increase in chondroitin sulfate levels in these cells, but the mRNA level of aggrecan core protein does not change. Aggrecan obained from chondroitin sulfate N-acetylgalactosaminyltransferase-1 overexpressing cells contain a larger amount of chondroitin sulfate, but the chondroitin sulfate chain length is similar to mock-transfected cells. [Homo sapiens]
Names used: CSGalNAcT-1 [Mus musculus]; CSGalNAcT-1 (chondroitin sulfate N-acetylgalactosaminyltransferase-1) [Homo sapiens]

Watanabe, Y.; Takeuchi, K.; Higa Onaga, S.; Sato, M.; Tsujita, M.; Abe, M.; Natsume, R.; Li, M.; Furuichi, T.; Saeki, M.; Izumikawa, T.; Hasegawa, A.; Yokoyama, M.; Ikegawa, S.; Sakimura, K.; Amizuka, N.; Kitagawa, H.; Igarashi, M. Chondroitin sulfate N-acetylgalactosaminyltransferase-1 is required for normal cartilage development (2010), Biochem. J., 432, 47-55.
Organisms: Mus musculus, Mus musculus C57BL/6N
Function: malfunction (chondroitin sulfate production is reduced by approximately half in CSGalNAcT1-null mice, and the amount of short-chain CS is also reduced compared to wild-type mice. CSGalNAcT1-null mice have reduced skeletal growth, thickness of the growth plate is reduced, and the cartilage of the null mice is significantly smaller than that of wild-type mice, phenotype, overview) [Mus musculus]; physiological function (chondroitin sulfate N-acetylgalactosaminyltransferase-1 is required for normal cartilage development) [Mus musculus]
Source tissue: cartilage [Mus musculus]
Variants: construction of CSGalNAcT1-null mice by homologous recombination using an embryonic stem cell line, RENKA, developed from the wild-type C57BL/6N strain [Mus musculus]
Cloning: CSGalNAcT1 expression in C57BL/6 ES cells [Mus musculus]
Names used: chondroitin sulfate N-acetylgalactosaminyltransferase-1 [Mus musculus]; CS N-acetylgalactosaminyltransferase 1 [Mus musculus]; CSGalNAcT1 [Mus musculus]

Izumikawa, T.; Koike, T.; Kitagawa, H. Chondroitin 4-O-sulfotransferase-2 regulates the number of chondroitin sulfate chains initiated by chondroitin N-acetylgalactosaminyltransferase-1 (2012), Biochem. J., 441, 697-705.
Organisms: Mus musculus
Natural substrates and products: in vitro chondroitin polymerization does not occur on the non-reducing terminal GalNAc-linkage pentasaccharide structure; UDP-N-acetyl-D-galactosamine + beta-D-glucuronyl-(1->3)-D-galactosyl-proteoglycan -> UDP + N-acetyl-D-galactosaminyl-(1->4)-beta-D-glucuronyl-(1->3)-beta-D-galactosylproteoglycan
Metals and ions: Mn2+ (required)
Function: malfunction (deficiency in chondroitin N-acetylgalactosaminyltransferase-1 reduces the numbers of chondroitin sulfate chains, leading to skeletal dysplasias in mice. Knockdown of ChGn-1 decreases chondroitin sulfate levels in L cells, chondroitin sulfate chain lengths in L-shRNAChGn-1-1, L-shRNA ChGn-1-2, and mock-transfected murine L cells, overview); physiological function (ChGn-1 initiates chondroitin sulfate biosynthesis by transferring the first N-acetylgalactosamine to the tetrasaccharide in the protein linkage region of chondroitin sulfate, overview. c-2 efficiently transfers sulfate from 3'-phosphoadenosine 5'-phosphosulfate to position 4 of non-reducing terminal GalNAc-linkage residues, and the number of chondroitin chains is regulated by the expression levels of C4ST-2 and of ChGn-1. C4ST-2 plays a key role in regulating levels of chondroitin sulfate synthesized via ChGn-1, overview)
Variants: construction of L-shRNA ChGn-1-1 and L-shRNA ChGn-1-2 transfected L cells, and analysis of chondroitin sulfate chain lengths. The silencing of the genes results in a 60-80% reduction in steady-state ChGn-1 mRNA and an 18-22% decrease in CS when compared with control L cells. Overexpression of ChGn-1 slightly increases CS levels in L cells
pH optimum: 5.8 (assay at)
Cloning: expression of ChGn-1 in mutant sog9 L cells
Names used: ChGn-1; chondroitin N-acetylgalactosaminyltransferase-1

Wilson, D.G.; Phamluong, K.; Lin, W.Y.; Barck, K.; Carano, R.A.; Diehl, L.; Peterson, A.S.; Martin, F.; Solloway, M.J. Chondroitin sulfate synthase 1 (Chsy1) is required for bone development and digit patterning (2012), Dev. Biol., 363, 413-425.
Organisms: Mus musculus
Function: malfunction (Chsy1-/- mice show a profound limb patterning defect in which orthogonally shifted ectopic joints form in the distal digits. Associated with the digit-patterning defect is a shift in cell orientation and an imbalance in chondroitin sulfation. Chondrogenesis is impaired as early as E13.5 in Chsy1-/- embryos. Ectopic, split digit phenotype, overview); physiological function (Chsy1 catalyzes the extension of chondroitin and dermatan sulfate glycosaminoglycans and is an essential regulator of joint patterning)
Source tissue: embryo; skeletal system (expression of Chsy1 is up-regulated in skeletal elements)
Names used: chondroitin sulfate synthase 1; CHSY1; CSS1

Gulberti, S.; Jacquinet, J.C.; Chabel, M.; Ramalanjaona, N.; Magdalou, J.; Netter, P.; Coughtrie, M.W.; Ouzzine, M.; Fournel-Gigleux, S. Chondroitin sulfate N-acetylgalactosaminyltransferase-1 (CSGalNAcT-1) involved in chondroitin sulfate initiation: impact of sulfation on activity and specificity (2012), Glycobiology, 22, 561-571.
Organisms: Homo sapiens
Natural substrates and products: UDP-N-acetyl-D-galactosamine + beta-D-glucuronyl-(1->3)-D-galactosyl-proteoglycan -> UDP + N-acetyl-D-galactosaminyl-(1->4)-beta-D-glucuronyl-(1->3)-beta-D-galactosylproteoglycan
Substrates and products: GalNAcT activity of the recombinant enzyme is determined using a trisaccharide analogue of the linkage region linked to a chromophoric aglycone, GlcA-beta1,3-Gal-beta1,3-Gal-O-methoxyphenyl, i.e. GlcA-Gal-Gal-OMP, as a acceptor substrate, Km is 3.8 mM, and with only the trisaccharide GlcA-beta1,3-Gal-beta1,3-Gal, Km 3.39 mM, no activity with Gal-Gal-OMP. The enzyme activity is even higher with 4- and 6-sulfated GlcA-Gal-Gal-OMP, kM values are 0.6 mM and 1.0 mm, respectively, no activity with 6-disulfated GlcA-Gal-Gal-OMP
Function: physiological function (chondroitin sulfate N-acetylgalactosaminyltransferase-1, CSGalNAcT-1, is involved in chondroitin sulfate initiation, but not in elongation)
Source tissue: SW-1353 cell (chondrosarcoma cell line)
Cloning: Myc-tagged CSGalNAcT-1 expression in HeLa cells
Names used: chondroitin sulfate N-acetylgalactosaminyltransferase-1; CSGalNAcT-1

Sato, T.; Kudo, T.; Ikehara, Y.; Ogawa, H.; Hirano, T.; Kiyohara, K.; Hagiwara, K.; Togayachi, A.; Ema, M.; Takahashi, S.; Kimata, K.; Watanabe, H.; Narimatsu, H. Chondroitin sulfate N-acetylgalactosaminyltransferase 1 is necessary for normal endochondral ossification and aggrecan metabolism (2011), J. Biol. Chem., 286, 5803-5812.
Organisms: Mus musculus, Mus musculus C57/BL6J
Natural substrates and products: UDP-N-acetyl-D-galactosamine + beta-D-glucuronyl-(1->3)-D-galactosyl-proteoglycan -> UDP + N-acetyl-D-galactosaminyl-(1->4)-beta-D-glucuronyl-(1->3)-beta-D-galactosylproteoglycan [Mus musculus, Mus musculus C57/BL6J]
Function: malfunction (the growth plate of Csgalnact1-/- mice contains shorter and slightly disorganized chondrocyte columns with a reduced volume of the extracellular matrix principally in the proliferative layer. Immunohistochemical analysis reveals that the level of both aggrecan and link protein 1 are decreased in Csgalnact1-/- cartilage with an increase in processed forms of aggrecan core protein, phenotype, overview) [Mus musculus]; metabolism (chondroitin sulfate biosynthetic pathway and relevant glycosyltransferases, overview) [Mus musculus]; physiological function (chondroitin sulfate N-acetylgalactosaminyltransferase 1, CSGalNAcT-1, participates in the chondroitin sulfate chain initiation and is necessary for normal endochondral ossification and aggrecan metabolism) [Mus musculus]
Source tissue: brain (quantitative analysis of Csgalnact1 and Csgalnact2 transcripts in brain of wild-type and Csgalnact1-/- mice by real-time PCR, overview) [Mus musculus]; cartilage [Mus musculus]
Variants: generation of Csgalnact1-/- mice by using a targeting vector for Csgalnact1 gene disruption [Mus musculus]
Names used: chondroitin sulfate N-acetylgalactosaminyltransferase 1 [Mus musculus]; CSGalNAcT-1 [Mus musculus]

Saigoh, K.; Izumikawa, T.; Koike, T.; Shimizu, J.; Kitagawa, H.; Kusunoki, S. Chondroitin beta-1,4-N-acetylgalactosaminyltransferase-1 missense mutations are associated with neuropathies (2011), J. Hum. Genet., 56, 143-146.
Organisms: Homo sapiens
Protein: CSGALNACT1 (Q8TDX6) (gene ChGn-1)
Function: malfunction (missense mutations are found in gene ChGn-1 in exon 5, H234R, and exon 10, M509R, respectively, in two patients with neuropathy. The mutations might be associated with the pathogenetic mechanisms of the peripheral neuropathies)
Variants: H234R (naturally occuring mutation in exon 5 of gene ChGn1, the mutant shows neuropathy, Bells palsy and/or hereditary motor and sensory neuropathy, the mutant enzyme is inactive); M509R (naturally occuring mutation in exon 10 of gene ChGn1, the mutant shows neuropathy, Bells palsy and/or hereditary motor and sensory neuropathy, the mutant enzyme is inactive)
Cloning: gene ChGn1, expression of His-tagged wild-type ChGn-1 and soluble mutant enzymes in COS-1 cells, secretion to the medium
Names used: ChGn-1; chondroitin beta1,4-N-acetylgalactosaminyltransferase-1; GalNAcT-II; N-acetylgalactosamineT-II

Ogawa, H.; Hatano, S.; Sugiura, N.; Nagai, N.; Sato, T.; Shimizu, K.; Kimata, K.; Narimatsu, H.; Watanabe, H. Chondroitin sulfate synthase-2 is necessary for chain extension of chondroitin sulfate but not critical for skeletal development (2012), PLoS ONE, 7, e43806.
Organisms: Mus musculus
Natural substrates and products: UDP-N-acetyl-D-galactosamine + beta-D-glucuronyl-(1->3)-D-galactosyl-proteoglycan -> UDP + N-acetyl-D-galactosaminyl-(1->4)-beta-D-glucuronyl-(1->3)-beta-D-galactosylproteoglycan
Function: malfunction (CSS2 knockout chondrocyte culture systems, together with siRNA of CSS1, reveal the presence of two CS chain species in length, suggesting two steps of CS chain polymerization; i.e., elongation from the linkage region up to Mr of about 10000 and further extension); metabolism (CSS1 and CSS2 differently contribute to chondroitin sulfate biosynthesis, mechanism of chondroitin sulfate biosynthesis, overview. CSS1 participates in both the chondroitin sulfate chain initiation and polymerization, and CSS2 participates in the polymerization, especially in further extension); the enzyme occurs in a heterooligomer complex, chondroitin sulfate synthase-1 (CSS1)/chondroitin synthase-1
Source tissue: brain; cartilage; cell culture; chondrocyte; heart; kidney; liver; lung; CSS1 quantitative tissue expression analysis by realtime RT-PCR, overview; skin; small intestine; spleen
Variants: downregulation of CSS1 by siRNA
Cloning: CSS1 quantitative expression analysis by realtime RT-PCR, overview
Names used: chondroitin sulfate synthase-1; CSS1

Filipek-Gorniok, B.; Holmborn, K.; Haitina, T.; Habicher, J.; Oliveira, M.B.; Hellgren, C.; Eriksson, I.; Kjellen, L.; Kreuger, J.; Ledin, J. Expression of chondroitin/dermatan sulfate glycosyltransferases during early zebrafish development (2013), Dev. Dyn., 242, 964-975.
Organisms: Danio rerio
Protein: A8E7C8, csgalnact1a (E7F6G2) (A8E7C8: gene csgalnact2; csgalnact1a (E7F6G2): gene csgalnact1)
Natural substrates and products: UDP-N-acetyl-D-galactosamine + beta-D-glucuronyl-(1->3)-D-galactosyl-proteoglycan -> UDP + N-acetyl-D-galactosaminyl-(1->4)-beta-D-glucuronyl-(1->3)-beta-D-galactosylproteoglycan
Function: evolution (the CSGALNACT1 and CSGALNACT2 isozymes enzymes both have a GT7 catalytic domain with beta(1->4)-N-acetylgalactosaminyl transferase); metabolism (the enzyme belongs to the zebrafish CS/DS glycosyltransferases are spatially and temporally expressed. Ooverlapping expression of multiple glycosyltransferases coincides with high CS/DS deposition. Efficient CS/DS biosynthesis requires a combination of several glycosyltransferases); metabolism (the enzyme belongs to the zebrafish CS/DS glycosyltransferases are spatially and temporally expressed. Overlapping expression of multiple glycosyltransferases coincides with high CS/DS deposition. Efficient CS/DS biosynthesis requires a combination of several glycosyltransferases); physiological function (the enzyme is involved in chondroitin sulfate biosynthesis. Chondroitin/dermatan sulfate (CS/DS) proteoglycans present in the extracellular matrix have important structural and regulatory functions. CS/DS is a ubiquitous component of multicellular organisms with mechanical functions in cartilage, but also is required for fundamental processes such as cell division and cytokinesis. The CSGALNACT1 and CSGALNACT2 isozymes initiate CS/DS formation by the addition of a GalNAc residue to a proteoglycan tetrasaccharide linkage region attached to a core protein, but may also participate in the later steps of CS/DS polymerization); physiological function (the enzyme is involved in chondroitin sulfate biosynthesis. Chondroitin/dermatan sulfate (CS/DS) proteoglycans present in the extracellular matrix have important structural and regulatory functions. The CSGALNACT1 and CSGALNACT2 isozymes initiate CS/DS formation by the addition of a GalNAc residue to a proteoglycan tetrasaccharide linkage region attached to a core protein, but may also participate in the later steps of CS/DS polymerization)
Source tissue: brain; cartilage; embryo; fin (pectoral); fin (pectoral and median); head; larva; gene csgalnact1 expression analysis during fish development, in situ immunohistochemic analysis, overview. Gene csgalnact1 mRNA is not maternally deposited, instead a rather weak and ubiquitous expression is seen during early somitogenesis. At 24 hr post fertilization, gene csgalnact1 expression is mostly restricted to the notochord and to the otic capsule, but weak staining is also seen in the intermediate cell mass, a hematopoietic region at this stage. At later stages, csgalnact1 expression becomes restricted mainly to cartilage structures, and the regions of the pharyngeal arches, the otic capsule, the pectoral fins, the notochord, and the median fin fold. At 72 hr post fertilization, weak staining in brain tissue and the spinal cord appears, while strong staining is detected in cartilage structures and the brain ventricular zone; gene csgalnact2 expression analysis during fish development, in situ immunohistochemic analysis, overview. The csgalnact2 probe strongly stains embryos already at the 2-cell stage indicating maternally deposited mRNA. Notochord staining is visible already from the 5-somite stage and expression is apparent at the 15-somite stage in the tail bud and in the notochord, whereas the expression at 24 hr post fertilization is restricted to the brain tissue and the posterior region of the somites and the notochord. Expression is further detected in brain tissue at 36 and 48 hr post fertilization when staining appeared also in the pectoral fins, the notochord, the otic capsule, and cartilage structures. By 72 hr post fertilization, expression is restricted to the head, the spinal cord, and the pronephric ducts; notochord; otic capsule; pharyngeal arch cartilage; pronephric duct; somite; spinal cord; tail bud
Cloning: gene csgalnact1, DNA and amino acid sequence determination and analysis, phylogenetic analysis; gene csgalnact2, DNA and amino acid sequence determination and analysis, phylogenetic analysis
Names used: CSGalNAcT1; CSGALNACT2

Zheng, J.; Wu, C.; Ma, W.; Zhang, Y.; Hou, T.; Xu, H.; Wu, S.; Yao, X.; Guo, X. Abnormal expression of chondroitin sulphate N-acetylgalactosaminyltransferase 1 and Hapln-1 in cartilage with Kashin-Beck disease and primary osteoarthritis (2013), Int. Orthop., 37, 2051-2059.
Organisms: Homo sapiens
Protein: CSGALNACT1 (Q8TDX6) (gene csgalnact1)
Function: malfunction (the enzyme is downregulated in Kashin-Beck disease (KBD), an endemic degenerative osteoarthritis, and in primary osteoarthritis, both associated with extracellular matrix degradation. Enzyme CSGalNAcT-1 may be involved in the damage of articular cartilage of Kashin-Beck disease and osteoarthritis by regulating Hapln-1 in the Wnt/beta-catenin signalling pathway. Alterations of involved enzyme expressions in CSGalNAcT gene network in case of Kashin-Beck disease and osteoarthritis); physiological function (chondroitin sulfate N-acetylgalactosaminyl-transferase-1 is an essential enzyme in chondroitin sulfate metabolism and participates in chondroitin sulfate chain formation of aggrecan, and plays an important role in degenerative extracellular matrix of cartilage)
Expression: down-regulated (the enzyme is downregulated in Kashin-Beck disease (KBD), an endemic degenerative osteoarthritis, and in primary osteoarthritis, both associated with extracellular matrix degradation)
Source tissue: cartilage (articular); chondrocyte; immunohistochemic analysis of enzyme content and localization, overview
Cloning: gene CSGALNACT1, quantitative real-time PCR enzyme expression analysis
Names used: chondroitin sulphate N-acetylgalactosaminyltransferase 1; CSGalNAcT-1

Izumikawa, T.; Sato, B.; Mikami, T.; Tamura, J.; Igarashi, M.; Kitagawa, H. GlcUAbeta1-3Galbeta1-3Galbeta1-4Xyl(2-O-phosphate) is the preferred substrate for chondroitin N-acetylgalactosaminyltransferase-1 (2015), J. Biol. Chem., 290, 5438-5448.
Organisms: Mus musculus, Mus musculus C57BL/6
Protein: Csgalnact1 (Q8BJQ9), Csgalnact2 (Q8C1F4) (Csgalnact1 (Q8BJQ9): gene csgalnact1; Csgalnact2 (Q8C1F4): gene csgalnact2) [Mus musculus, Mus musculus C57BL/6]
Substrates and products: no activity with GlcUAbeta1-3Galbeta1-3Galbeta1-4Xyl(2-O-phosphate)-1-O-thrombomodulin and GlcUAbeta1-3Galbeta1-3Galbeta1-4Xyl(2-O-phosphate) [Mus musculus, Mus musculus C57BL/6]; UDP-N-acetyl-D-galactosamine + GlcUAbeta1-3Galbeta1-3Galbeta1-4Xyl(2-O-phosphate) -> UDP + N-acetyl-D-galactosaminyl-1-4beta-D-GlcUAbeta1-3Galbeta1-3Galbeta1-4Xyl(2-O-phosphate) (a phosphorylated tetrasaccharide linkage structure in ChGn-1-/- growth plate cartilage but not in ChGn-2-/- or wild-type growth plate cartilage, preferred substrate of ChGn-1) [Mus musculus, Mus musculus C57BL/6]; UDP-N-acetyl-D-galactosamine + GlcUAbeta1-3Galbeta1-3Galbeta1-4Xyl(2-O-phosphate)-1-O-thrombomodulin -> UDP + N-acetyl-D-galactosaminyl-1-4beta-D-GlcUAbeta1-3Galbeta1-3Galbeta1-4Xyl(2-O-phosphate)-1-O-thrombomodulin [Mus musculus, Mus musculus C57BL/6]
Metals and ions: Mn2+ (required) [Mus musculus]
Function: malfunction (deficiency in chondroitin N-acetylgalactosaminyltransferase-1 reduces the number of chondroitin sulfate chains, leading to skeletal dysplasias in mice. Accumulation of phosphorylated pentasaccharide and tetrasaccharide linkages in ChGn-1-/- growth plate cartilage) [Mus musculus]; proportion of linkage region saccharides from wild-type, ChGn-1-/-, or ChGn-2-/- cartilage, overview [Mus musculus]; physiological function (chondroitin N-acetylgalactosaminyltransferase-1 regulates the number of chondroitin sulfate chains for normal cartilage development. ChGn-1-mediated addition of N-acetylgalactosamine is accompanied by rapid 2-phosphoxylose phosphatase XYLP-dependent dephosphorylation during formation of the CS linkage region. ChGn-1 and XYLP cooperatively regulate the number of chondroitin sulfate chains in growth plate cartilage) [Mus musculus]
Source tissue: cartilage (growth plate cartilage) [Mus musculus]; embryo [Mus musculus]
Variants: construction of enzyme knockout mutant ChGn-1-/- [Mus musculus]; construction of enzyme knockout mutant ChGn-2-/- [Mus musculus]
pH optimum: 5.8 (assay at) [Mus musculus]
Temperature optimum: 37 °C (assay at) [Mus musculus]
Cloning: gene CSGALNACT1, quantitative real-time RT-PCR enzyme expression analysis [Mus musculus]; gene CSGALNACT2, quantitative real-time RT-PCR enzyme expression analysis [Mus musculus]
Names used: ChGn-1 [Mus musculus]; ChGn-2 [Mus musculus]; chondroitin N-acetylgalactosaminyltransferase-1 [Mus musculus]; chondroitin N-acetylgalactosaminyltransferase-2 [Mus musculus]; GalNAcT-I [Mus musculus]; GalNAcT-II [Mus musculus]